# RAB3A
Type: protein
Organism: Homo sapiens
Identifier: P20336
Protein name: Ras-related protein Rab-3A

Curated causal relations that act on it:
- SYN1 (Synapsin-1) up-regulates the activity of RAB3A by binding.
  Evidence (PMID 15265865; Homo sapiens, neuron): Synapsins, a family of neuron-specific phosphoproteins, have been demonstrated to regulate the availability of synaptic vesicles for exocytosis by binding to both synaptic vesicles and the actin cytoskeleton in a phosphorylation-dependent manner. The interaction between synapsin I and Rab3A was confirmed by photoaffinity labeling experiments on purified synaptic vesicles and by the formation of a chemically cross-linked complex between synapsin I and Rab3A in intact nerve terminals. The data indicate that synapsin I is a novel Rab3 interactor on synaptic vesicles and suggest that the synapsin-Rab3 interaction may participate in the regulation of synaptic vesicle trafficking within the nerve terminals.
- MADD (MAP kinase-activating death domain protein) up-regulates the activity of RAB3A as a guanine nucleotide exchange factor.
  Evidence (PMID 11809763; Rattus norvegicus, brain): Rab3A, a member of the Rab3 small G protein family, regulates Ca(2+)-dependent exocytosis of neurotransmitter. The cyclical activation and inactivation of Rab3A are essential for the Rab3A action in exocytosis. GDP-Rab3A is activated to GTP-Rab3A by Rab3 GDP/GTP exchange protein (Rab3 GEP), and GTP-Rab3A is inactivated to GDP-Rab3A by Rab3 GTPase-activating protein (Rab3 GAP).
- RABGGTA (Geranylgeranyl transferase type-2 subunit alpha) up-regulates the activity of RAB3A by lipidation.
  Evidence (PMID 18532927; Homo sapiens, HEK-293 cell): Prenylation (or geranylgeranylation) of Rab GTPases is catalysed by RGGT (Rab geranylgeranyl transferase) and requires REP (Rab escort protein). In the classical pathway, REP associates first with unprenylated Rab, which is then prenylated by RGGT. In the alternative pathway, REP associates first with RGGT; this complex then binds and prenylates Rab proteins. Rab GTPases need to be geranylgeranylated on either one or two cysteine residues in their Ctermini in order to localize to the correct intracellular membrane and be functional
- RABGGTB (Geranylgeranyl transferase type-2 subunit beta) up-regulates the activity of RAB3A by lipidation.
  Evidence (PMID 18532927; Homo sapiens, HEK-293 cell): Prenylation (or geranylgeranylation) of Rab GTPases is catalysed by RGGT (Rab geranylgeranyl transferase) and requires REP (Rab escort protein). In the classical pathway, REP associates first with unprenylated Rab, which is then prenylated by RGGT. In the alternative pathway, REP associates first with RGGT; this complex then binds and prenylates Rab proteins. Rab GTPases need to be geranylgeranylated on either one or two cysteine residues in their Ctermini in order to localize to the correct intracellular membrane and be functional
- RIMS1 (Regulating synaptic membrane exocytosis protein 1) up-regulates the activity of RAB3A by relocalization.
  Evidence (PMID 31679900; Homo sapiens, neuron): N-terminal interactions of RIMs with RAB3 and MUNC13 regulate DCV fusion. Through N-terminal interactions, RIMs position MUNC13 and recruit DCVs via RAB3, which is located on the vesicle
- RIMS2 (Regulating synaptic membrane exocytosis protein 2) up-regulates the activity of RAB3A by relocalization.
  Evidence (PMID 31679900; Homo sapiens, neuron): N-terminal interactions of RIMs with RAB3 and MUNC13 regulate DCV fusion. Through N-terminal interactions, RIMs position MUNC13 and recruit DCVs via RAB3, which is located on the vesicle
- RIMS3 (Regulating synaptic membrane exocytosis protein 3) up-regulates the activity of RAB3A by relocalization.
  Evidence (PMID 31679900; Homo sapiens, neuron): N-terminal interactions of RIMs with RAB3 and MUNC13 regulate DCV fusion. Through N-terminal interactions, RIMs position MUNC13 and recruit DCVs via RAB3, which is located on the vesicle
- F2R (Proteinase-activated receptor 1) increases the expression of RAB3A by transcriptional regulation (indirect).
  Evidence (PMID 21072196; Homo sapiens): Both PAR2 and PAR1 activation resulted in up-regulated expression of several genes (CD44, FOSL1, TNFRSF12A, RAB3A, COPEB, CORO1C, THBS1, SDC4) known to be important in cancer.
- F2RL1 (Proteinase-activated receptor 2) increases the expression of RAB3A by transcriptional regulation (indirect).
  Evidence (PMID 21072196; Homo sapiens): Both PAR2 and PAR1 activation resulted in up-regulated expression of several genes (CD44, FOSL1, TNFRSF12A, RAB3A, COPEB, CORO1C, THBS1, SDC4) known to be important in cancer.
- RAB3GAP1 (Rab3 GTPase-activating protein catalytic subunit) down-regulates the activity of RAB3A as a GTPase-activating protein.
  Evidence (PMID 11809763; Rattus norvegicus, brain): Rab3A, a member of the Rab3 small G protein family, regulates Ca(2+)-dependent exocytosis of neurotransmitter. The cyclical activation and inactivation of Rab3A are essential for the Rab3A action in exocytosis. GDP-Rab3A is activated to GTP-Rab3A by Rab3 GDP/GTP exchange protein (Rab3 GEP), and GTP-Rab3A is inactivated to GDP-Rab3A by Rab3 GTPase-activating protein (Rab3 GAP).